# Red ginseng (JP19)
KEGG drug D06718
Also called: Powdered red ginseng (Non-JPS)

## Properties
Source: Panax ginseng
Component: Ginsenoside, Acetylene derivative, Sesquiterpene, Lignan, Peptide glucan, Choline, beta-Elemene, Panaxynol

## Efficacy
Analeptic, Hypoglycemic, Sedative

## Classification
Therapeutic category of drugs in Japan > 5  Crude drugs and Chinese medicine formulations > 51  Crude drugs > 510  Crude drugs > 5100  Crude drugs
Classification of Japanese OTC drugs > Nourishing tonics and health supplements > 46 Crude drugs
Risk category of Japanese OTC drugs > Third-class OTC drugs > Crude drugs > Red ginseng
Crude drugs > Dicot plants: asterids > Araliaceae (ginseng family)
Drugs listed in the Japanese Pharmacopoeia > Crude drugs
Drugs listed in the Japanese Pharmacopoeia > Crude drugs (non-JPS)

## Comment
Araliaceae (ginseng family) Panax ginseng root (steamed, dried)
Major component: Ginsenoside
Powdered product: Standards for non-pharmacopoeial crude drugs
Therapeutic category: 5100
Product: D06718<JP>

## Cross-references
PubChem: 47208369
